Organism: Homo sapiens
Source: miRTarBase
Content: experimentally tested microRNA to target interactions; genes are those of the organism named

Repressed targets with strong evidence (41):
- PLAC8 (placenta associated 8): Luciferase reporter assay, qRT-PCR, Western blot; PMID 27643556
- COL1A1 (collagen type I alpha 1 chain): Luciferase reporter assay; PMID 28259900
- NPHS2 (NPHS2 stomatin family member, podocin): Luciferase reporter assay, Western blotting, Immunohistochemistry (IHC), qRT-PCR; PMID 33977784
- VEGFA (vascular endothelial growth factor A): Luciferase reporter assay, Western blot; Luciferase reporter assay, Western blot, qrt-pcr, microarray; PMID 25448984, 33916610
- TG (thyroglobulin): Luciferase reporter assay; PMID 28259900
- ARC (activity regulated cytoskeleton associated protein): Immunoprecipitaion, Luciferase reporter assay, qRT-PCR, Western blot (site GACGGGACCTGGGCTCTCTCCA, GACGGGACCTGGGCTCAGGACA); PMID 24763054
- ALOX12 (arachidonate 12-lipoxygenase, 12S type): Luciferase reporter assay, Western blot; PMID 24070899
- STIM1 (stromal interaction molecule 1): Luciferase reporter assay (site cccuGGGUGUUCUGUCUCUCCu); Luciferase reporter assay, Western blotting, qRT-PCR (site ccctgggtgttctgTCTCTCCt); PMID 25531324, 36677874
- CDK6 (cyclin dependent kinase 6): Flow, Immunoblot, Microarray, qRT-PCR, Western blog (site CUUGUCCACAUGGUGCUCUCCAU); PMID 19688090
- EZH2 (enhancer of zeste 2 polycomb repressive complex 2 subunit): Flow, Immunoprecipitaion, qRT-PCR, Western blot (site uCAGGAACuugaauc); PMID 23846337
- ATR (ATR checkpoint kinase): Flow, Microarray, qRT-PCR, Western blot (site GAGAGAAA, AAAGAGAG); PMID 23807228
- TGFB1 (transforming growth factor beta 1): Luciferase reporter assay; PMID 28259900
- EPHB2 (EPH receptor B2): ELISA, Flow, Luciferase reporter assay, qRT-PCR, Western blot (site GAGACAAAAGCAGUUUCUCUCCA, GAGACAAAAGCAGUUUCUACAAA); PMID 24803159
- NFATC3 (nuclear factor of activated T cells 3): Luciferase reporter assay, qRT-PCR, Western blot; PMID 24014023, 25767890
- NTRK3 (neurotrophic receptor tyrosine kinase 3): Luciferase reporter assay (site UCAUACUCUGUUGCCUCCUCUCUCCC); PMID 21143953
- AQP3 (aquaporin 3 (Gill blood group)): Luciferase reporter assay, Western blot; PMID 24070899
- CASP14 (caspase 14): Luciferase reporter assay, Western blot; PMID 24070899
- SLC9A1 (solute carrier family 9 member A1): Luciferase reporter assay, qRT-PCR, Western blot; PMID 26521941
- HMGA1 (high mobility group AT-hook 1): Luciferase reporter assay, qRT-PCR, Western blot; PMID 24014023
- SIX1 (SIX homeobox 1): Luciferase reporter assay, qRT-PCR, Quantitative proteomic approach, Western blot (site GCTTAATCTCCTCTTCTCTCCA, GCTTAATCTCTCTAAAAAAAA); PMID 20603620
- SREBF2 (sterol regulatory element binding transcription factor 2): Luciferase reporter assay, qRT-PCR, Western blot; PMID 23951060, 25914460
- SMAD7 (SMAD family member 7): Luciferase reporter assay, qRT-PCR, Western blot (site SMAD7 3'-UTR 685-710, SMAD7 3'-UTR 211-231); PMID 26390174
- EPAS1 (endothelial PAS domain protein 1): Luciferase reporter assay, qRT-PCR (site CCCACCAGCUUCACUCUCUCCG, AUUAUCCAUAGGUUUCUCUCCC); PMID 22745131
- MYC (MYC proto-oncogene, bHLH transcription factor): qRT-PCR, Western blot; PMID 27250838
- IL10RA (interleukin 10 receptor subunit alpha): Luciferase reporter assay, Microarray, qRT-PCR, Western blot; PMID 26631117
- IGF1R (insulin like growth factor 1 receptor): Luciferase reporter assay, qRT-PCR, Western blot; PMID 24014023
- MZB1 (marginal zone B and B1 cell specific protein): Luciferase reporter assay, qRT-PCR, Western blot (site CUGGGGCUUGCUCUGACGGUCUCCA); PMID 24014023
- SLC8A1 (solute carrier family 8 member A1): Luciferase reporter assay, qRT-PCR, Western blot; PMID 25767890
- CAMK4 (calcium/calmodulin dependent protein kinase IV): Luciferase reporter assay, qRT-PCR, Western blot; PMID 24014023
- AR (androgen receptor): Luciferase reporter assay (site CUUUUUUUUUCUCUUUCUCUCCU); PMID 23417242
- DNMT1 (DNA methyltransferase 1): Immunoprecipitaion, Luciferase reporter assay, Microarray, Quantitative proteomic approach, Western blot (site UUUCUUCAAAUAAAUCUCUCCU); Flow, Immunoprecipitaion, qRT-PCR, Western blot (site uuucuucaaauaaaUCUCUCCu); qRT-PCR, Luciferase reporter assay, Western blot (site uuucuucaaauaaaUCUCUCCu); PMID 21962230, 23846337, 23318422
- POT1 (protection of telomeres 1): Luciferase reporter assay, Western blotting, Immunofluorescence, qRT-PCR, In situ hybridization; PMID 32687062
- DUSP4 (dual specificity phosphatase 4): Luciferase reporter assay, qRT-PCR, Western blot; PMID 24014023
- ABCG4 (ATP binding cassette subfamily G member 4): Luciferase reporter assay; PMID 27816548
- CDC42 (cell division cycle 42): Luciferase reporter assay, qRT-PCR, Western blot (site UUGAAAGUUGCCUUUUCUCUCCA); PMID 21186079
- TRIM29 (tripartite motif containing 29): Luciferase reporter assay, qRT-PCR, Western blot (site 5'AGGCCUAUAGACGUUUCUCUCCA3'); PMID 26191199
- SREBF1 (sterol regulatory element binding transcription factor 1): Luciferase reporter assay, qRT-PCR, Western blot; PMID 23951060
- RHOA (ras homolog family member A): Luciferase reporter assay, qRT-PCR, Western blot (site GCACUCAGUCUCUCUUCUCUCCA); qRT-PCR, Western blot (site gguGGCACUCAGUCUCUCUUCUCUCCa); PMID 21186079, 27250838
- CAMK2D (calcium/calmodulin dependent protein kinase II delta): Luciferase reporter assay, qRT-PCR, Western blot; PMID 25767890
- SCARB1 (scavenger receptor class B member 1): Luciferase reporter assay (site GGAGAG, GGAGAGAA); PMID 23459944
- MCM10 (minichromosome maintenance 10 replication initiation factor): Luciferase reporter assay, qRT-PCR, Western blot (site CUGGGGCUUGCUCUGACGGUCUCCA); PMID 24014023

Weak evidence from CLASH, PMID 23622248 (74):
AHCYL2 SMG7 ATP5MC2 EIF4H CAMKK2 DAZAP1 PHAF1 DIAPH1 LUZP1 SCD IBTK GPR108 SET WDR77 LDHB CYFIP1 MED17 PPP1CC STK35 PLEKHB2 RAE1 UHMK1 SMG6 CENPU FRMPD4
ARL16 GOLGA2P5 ARL9 PDPK1 MSANTD1 EMC10 ANKHD1 AGO1 CACHD1 HSP90AA1 ECPAS UBR4 NACC1 TRRAP MATR3 PHACTR2 CANX XPO6 GLUL PBX2 APEX1 ASH1L AP3M1 MPV17 CTTN
NFE2L1 EEF1A1 MSL3 DNAJC8 GSTA4 GCN1 RAB1B MARS1 KITLG AKT1S1 AADACL3 ACTN4 DENND2A TUBB TMEM160 FASTK EEF2 RAPH1 COPB1 GLUD1 LENG8 GLB1L3 WNT5B UBA52

Weak evidence from Flow, Immunoblot, Microarray, qRT-PCR, PMID 19688090 (4):
AKT1 CCNE1 CORO2B HMGA2

Weak evidence from HITS-CLIP, PMID 19536157 (6):
BHLHA15 C10orf105 H2BC26 IFTAP SLC38A1 TAOK1

Weak evidence from HITS-CLIP, PMID 22927820 (1):
- PKD1 (polycystin 1, transient receptor potential channel interacting)

Weak evidence from HITS-CLIP, PMID 23313552 (6):
- ARID5B (AT-rich interaction domain 5B)
- ATP6AP1 (ATPase H+ transporting accessory protein 1)
- CAPZB (capping actin protein of muscle Z-line subunit beta)
- PHLDA2 (pleckstrin homology like domain family A member 2)
- STK38 (serine/threonine kinase 38)
- ZBTB44 (zinc finger and BTB domain containing 44)

Weak evidence from HITS-CLIP, PMID 23824327 (4):
- CD180 (CD180 molecule)
- FAM53C (family with sequence similarity 53 member C)
- UMPS (uridine monophosphate synthetase)
- PKNOX2 (PBX/knotted 1 homeobox 2)

Weak evidence from HITS-CLIP, PMID 24906430 (1):
- BTBD9 (BTB domain containing 9)

Weak evidence from HITS-CLIP, PMID 27418678 (2):
NEUROD1 IFFO2

Weak evidence from PAR-CLIP, PMID 20371350 (20):
- CNTNAP2 (contactin associated protein 2)
- CSF1 (colony stimulating factor 1)
- DCUN1D3 (defective in cullin neddylation 1 domain containing 3)
- FAM228A (family with sequence similarity 228 member A)
- GFPT1 (glutamine--fructose-6-phosphate transaminase 1)
- IGFBP5 (insulin like growth factor binding protein 5)
- KAT7 (lysine acetyltransferase 7)
- LPCAT3 (lysophosphatidylcholine acyltransferase 3)
- LY6H (lymphocyte antigen 6 family member H)
- PEDS1 (plasmanylethanolamine desaturase 1)
- PEDS1-UBE2V1 (PEDS1-UBE2V1 readthrough)
- PLAGL2 (PLAG1 like zinc finger 2)
- PRELP (proline and arginine rich end leucine rich repeat protein)
- RAB40C (RAB40C, member RAS oncogene family)
- RPP25 (ribonuclease P/MRP subunit p25)
- SLC30A7 (solute carrier family 30 member 7)
- SLC31A1 (solute carrier family 31 member 1)
- TMEM109 (transmembrane protein 109)
- TMEM184A (transmembrane protein 184A)
- UBE2V1 (ubiquitin conjugating enzyme E2 V1)

Weak evidence from PAR-CLIP, PMID 21572407 (8):
- MRPL34 (mitochondrial ribosomal protein L34)
- SUOX (sulfite oxidase)
- CCND2 (cyclin D2)
- TXLNG (taxilin gamma)
- COCH (cochlin)
- INCENP (inner centromere protein)
- ENPP5 (ectonucleotide pyrophosphatase/phosphodiesterase family member 5)
- PLPP3 (phospholipid phosphatase 3)

Weak evidence from PAR-CLIP, PMID 22012620 (2):
- MDM2 (MDM2 proto-oncogene)
- TMEM86A (transmembrane protein 86A)

Weak evidence from PAR-CLIP, PMID 22100165 (3):
- HDX (highly divergent homeobox)
- ST6GAL2 (ST6 beta-galactoside alpha-2,6-sialyltransferase 2)
- OAS2 (2'-5'-oligoadenylate synthetase 2)

Weak evidence from PAR-CLIP, PMID 22291592 (1):
EDAR

Weak evidence from PAR-CLIP, PMID 23446348 (9):
BACH1, CALM3, FAM241A, KIF6, RAB32, RAB5B, RAMAC, SHISA9, TIGIT

Weak evidence from PAR-CLIP, PMID 23592263 (114):
- ABCC5 (ATP binding cassette subfamily C member 5)
- ADD2 (adducin 2)
- AFF2 (ALF transcription elongation factor 2)
- AGO2 (argonaute RISC catalytic component 2)
- ALDH9A1 (aldehyde dehydrogenase 9 family member A1)
- AMOTL2 (angiomotin like 2)
- ARHGAP39 (Rho GTPase activating protein 39)
- ARHGEF6 (Rac/Cdc42 guanine nucleotide exchange factor 6)
- ARID1A (AT-rich interaction domain 1A)
- ARIH1 (ariadne RBR E3 ubiquitin protein ligase 1)
- B4GALT1 (beta-1,4-galactosyltransferase 1)
- B4GALT5 (beta-1,4-galactosyltransferase 5)
- BASP1 (brain abundant membrane attached signal protein 1)
- BNC2 (basonuclin zinc finger protein 2)
- BTBD3 (BTB domain containing 3)
- BTG2 (BTG anti-proliferation factor 2)
- CADM1 (cell adhesion molecule 1)
- CASKIN1 (CASK interacting protein 1)
- CCDC86 (coiled-coil domain containing 86)
- CDK14 (cyclin dependent kinase 14)
- CHRDL1 (chordin like 1)
- CHST11 (carbohydrate sulfotransferase 11)
- CNOT6L (CCR4-NOT transcription complex subunit 6 like)
- CREB3L2 (cAMP responsive element binding protein 3 like 2)
- CSNK1E (casein kinase 1 epsilon)
- CYP2W1 (cytochrome P450 family 2 subfamily W member 1)
- DLGAP4 (DLG associated protein 4)
- DLX6 (distal-less homeobox 6)
- DNAJC10 (DnaJ heat shock protein family (Hsp40) member C10)
- DPF1 (double PHD fingers 1)
- DUSP7 (dual specificity phosphatase 7)
- EFNA1 (ephrin A1)
- EIF5AL1 (eukaryotic translation initiation factor 5A like 1)
- ELAVL3 (ELAV like RNA binding protein 3)
- ELOVL1 (ELOVL fatty acid elongase 1)
- ENTPD7 (ectonucleoside triphosphate diphosphohydrolase 7)
- EPS15L1 (epidermal growth factor receptor pathway substrate 15 like 1)
- G3BP1 (G3BP stress granule assembly factor 1)
- GATA6 (GATA binding protein 6)
- GDF5-AS1 (GDF5 antisense RNA 1)
- GFRAL (GDNF family receptor alpha like)
- GLI4 (GLI family zinc finger 4)
- GPR137C (G protein-coupled receptor 137C)
- GRWD1 (glutamate rich WD repeat containing 1)
- GXYLT2 (glucoside xylosyltransferase 2)
- HAAO (3-hydroxyanthranilate 3,4-dioxygenase)
- HACE1 (HECT domain and ankyrin repeat containing E3 ubiquitin protein ligase 1)
- HHIP (hedgehog interacting protein)
- HSD11B1L (hydroxysteroid 11-beta dehydrogenase 1 like)
- IGDCC4 (immunoglobulin superfamily DCC subclass member 4)
- ILRUN (inflammation and lipid regulator with UBA-like and NBR1-like domains)
- IP6K1 (inositol hexakisphosphate kinase 1)
- IQSEC2 (IQ motif and Sec7 domain ArfGEF 2)
- KBTBD3 (kelch repeat and BTB domain containing 3)
- KHSRP (KH-type splicing regulatory protein)
- KLF16 (KLF transcription factor 16)
- LRP3 (LDL receptor related protein 3)
- MCRIP1 (MAPK regulated corepressor interacting protein 1)
- METTL22 (methyltransferase 22, Kin17 lysine)
- MEX3A (mex-3 RNA binding family member A)
- MIEF1 (mitochondrial elongation factor 1)
- MIMS1 (mitochondrial inner membrane structural 1)
- MRAS (muscle RAS oncogene homolog)
- MRE11 (MRE11 double strand break repair nuclease)
- MYBL1 (MYB proto-oncogene like 1)
- MYH14 (myosin heavy chain 14)
- NRG4 (neuregulin 4)
- PABPC1L2A (poly(A) binding protein cytoplasmic 1 like 2A)
- PABPC1L2B (poly(A) binding protein cytoplasmic 1 like 2B)
- PDE4A (phosphodiesterase 4A)
- POGK (pogo transposable element derived with KRAB domain)
- POTED (POTE ankyrin domain family member D)
- POU2F1 (POU class 2 homeobox 1)
- PPP2R1B (protein phosphatase 2 scaffold subunit Abeta)
- PRRT2 (proline rich transmembrane protein 2)
- PSME3 (proteasome activator subunit 3)
- PTGR3 (prostaglandin reductase 3)
- RANBP10 (RAN binding protein 10)
- RAPGEF1 (Rap guanine nucleotide exchange factor 1)
- SACK1G (scaffolding CK1 anchoring protein G)
- SAMD4B (sterile alpha motif domain containing 4B)
- SBK1 (SH3 domain binding kinase 1)
- SLC25A28 (solute carrier family 25 member 28)
- SLC26A9 (solute carrier family 26 member 9)
- SLC29A2 (solute carrier family 29 member 2)
- SLITRK5 (SLIT and NTRK like family member 5)
- SOD2 (superoxide dismutase 2)
- SPATA2 (spermatogenesis associated 2)
- STX6 (syntaxin 6)
- SUGT1 (SGT1 assembly cochaperone of MIS12 kinetochore complex)
- SYT2 (synaptotagmin 2)
- SYT7 (synaptotagmin 7)
- TAGLN2 (transgelin 2)
- TBC1D13 (TBC1 domain family member 13)
- TEX261 (testis expressed 261)
- TFDP1 (transcription factor Dp-1)
- TIGD5 (tigger transposable element derived 5)
- TLE3 (TLE family member 3, transcriptional corepressor)
- TM9SF1 (transmembrane 9 superfamily member 1)
- TMEM214 (transmembrane protein 214)
- TMOD3 (tropomodulin 3)
- TMPRSS5 (transmembrane serine protease 5)
- TNRC6A (trinucleotide repeat containing adaptor 6A)
- TP53 (tumor protein p53)
- TSPYL4 (TSPY like 4)
- USB1 (U6 snRNA biogenesis phosphodiesterase 1)
- USF3 (upstream transcription factor family member 3)
- VPS39 (VPS39 subunit of HOPS complex)
- WDTC1 (WD and tetratricopeptide repeats 1)
- ZC3H12B (zinc finger CCCH-type containing 12B)
- ZFYVE27 (zinc finger FYVE-type containing 27)
- ZNF385A (zinc finger protein 385A)
- ZNF444 (zinc finger protein 444)
- ZNF561 (zinc finger protein 561)

Weak evidence from PAR-CLIP, PMID 24398324 (9):
CCDC88A RBPJL ZNF606 ANKRD45 HOXC6 TERB2 SRCAP ZC3H11A IKBKG

Weak evidence from PAR-CLIP, PMID 26701625 (43):
- ATAD3C (ATPase family AAA domain containing 3C)
- ATXN1L (ataxin 1 like)
- CAPNS1 (calpain small subunit 1)
- CBX6 (chromobox 6)
- CDC37 (cell division cycle 37, HSP90 cochaperone)
- CEBPB (CCAAT enhancer binding protein beta)
- CELF1 (CUGBP Elav-like family member 1)
- CGN (cingulin)
- DLG5 (discs large MAGUK scaffold protein 5)
- E2F6 (E2F transcription factor 6)
- FGFR1 (fibroblast growth factor receptor 1)
- FOSL1 (FOS like 1, AP-1 transcription factor subunit)
- FZD7 (frizzled class receptor 7)
- GPR107 (G protein-coupled receptor 107)
- HNRNPA0 (heterogeneous nuclear ribonucleoprotein A0)
- HOXB6 (homeobox B6)
- ITM2C (integral membrane protein 2C)
- KDM2A (lysine demethylase 2A)
- LASP1 (LIM and SH3 protein 1)
- MLF2 (myeloid leukemia factor 2)
- NAB2 (NGFI-A binding protein 2)
- ONECUT3 (one cut homeobox 3)
- PFKFB3 (6-phosphofructo-2-kinase/fructose-2,6-biphosphatase 3)
- PKM (pyruvate kinase M1/2)
- PLCD1 (phospholipase C delta 1)
- PLD3 (phospholipase D family member 3)
- PPP2R5D (protein phosphatase 2 regulatory subunit B'delta)
- PTK7 (protein tyrosine kinase 7 (inactive))
- PTMA (prothymosin alpha)
- PTPA (protein phosphatase 2 phosphatase activator)
- RALBP1 (ralA binding protein 1)
- RBM38 (RNA binding motif protein 38)
- SELENON (selenoprotein N)
- SETD1B (SET domain containing 1B, histone lysine methyltransferase)
- SF1 (splicing factor 1)
- SLC6A17 (solute carrier family 6 member 17)
- SOCS7 (suppressor of cytokine signaling 7)
- SRD5A3 (steroid 5 alpha-reductase 3)
- SUPT4H1 (SPT4 homolog, DSIF elongation factor subunit)
- TGFBR3L (transforming growth factor beta receptor 3 like)
- TM9SF4 (transmembrane 9 superfamily member 4)
- WSB2 (WD repeat and SOCS box containing 2)
- ZNF251 (zinc finger protein 251)

Weak evidence from PAR-CLIP, PMID 27292025 (13):
SLC7A8, SIGLEC10, MDC1, SFMBT2, PDZD4, LNPEP, ZNF512B, TMEM9, GIPC1, MICAL2, MRPS21, ISCU, MORC4

microRNA: hsa-miR-185-5p
